capsular polysaccharide biosynthetic gene cluster from Streptococcus agalactiae (MIBiG BGC0000747)

Organism: Streptococcus agalactiae (NCBI taxon 1311)
Biosynthetic class: saccharide
Locus: AF363058.1
Annotation: completeness unknown, quality questionable.

Compounds
- capsular polysaccharide: C49H82N2O39, 1322.4495 Da; SMILES CC(=O)N[C@@H]1[C@H](C[C@@](O[C@H]1[C@@H]([C@@H](CO)O)O)(C(=O)O)O[C@H]2[C@H]([C@H](O[C@H]([C@@H]2O)O[C@@H]3[C@H](O[C@@H]([C@@H]([C@H]3O)NC(=O)C)OC[C@@H]4[C@H]([C@@H]([C@H]([C@H](O4)O[C@H]5[C@H](O[C@H]([C@@H]([C@H]5O[C@H]6[C@@H]([C@H]([C@@H]([C@H](O6)CO)O)O)O)O)O[C@@H]7[C@H](O[C@H]([C@@H]([C@H]7O)O)O)CO)CO)O)O)O)CO)CO)O)O; database ids pubchem:3083207

Genes, in cluster order
- cpsD (AAL56381.1; 44 aa, + strand): CpsD
- cpsE (AAL56382.1; 391 aa, + strand): CpsE. predicted role: biosynthetic, additional; domains Bac_transf
- cpsF (AAL56383.1; 149 aa, + strand): CpsF
- cpsG (AAL56384.1; 160 aa, + strand): CpsG. predicted role: biosynthetic, additional; domains Glyco_tran_28_C
- cpsH (AAL56385.1; 379 aa, + strand): CpsH. predicted role: biosynthetic, additional; domains Wzy_C
- cpsI (AAL56386.1; 324 aa, + strand): CpsI. predicted role: biosynthetic, additional; domains Glycos_transf_2
- cpsJ (AAL56387.1; 52 aa, + strand): CpsJ. predicted role: biosynthetic, additional; domains Glycos_transf_2

References: PMID 11773119